thallium(III) hydroxide
Rattus norvegicus, Comparative Toxicogenomics Database, MeSH C497385

Thallium(III) hydroxide results in decreased activity of protein:
- Gsr (PMID 15664276)
